Pathway: fatty acid biosynthesis
Organism: Rhizobium meliloti (strain 1021) (Ensifer meliloti) (Sinorhizobium meliloti)

Class: Lipid metabolism

Member: Acyl carrier protein AcpP, gene acpP (R01143), UniProt P19372
  Location: Cytoplasm
  Function: Carrier of the growing fatty acid chain in fatty acid biosynthesis.
  Evidence for the pathway: by sequence model
Member: 3-hydroxydecanoyl-[acyl-carrier-protein] dehydratase, gene fabA (R00248), UniProt Q92SV8, EC 4.2.1.59, 5.3.3.14
  a (3R)-hydroxyacyl-[ACP] = a (2E)-enoyl-[ACP] + H2O [RHEA:13097]
  (3R)-hydroxydecanoyl-[ACP] = (2E)-decenoyl-[ACP] + H2O [RHEA:41860]
  (2E)-decenoyl-[ACP] = (3Z)-decenoyl-[ACP] [RHEA:23568]
  Location: Cytoplasm
  Function: Necessary for the introduction of cis unsaturation into fatty acids. Catalyzes the dehydration of (3R)-3-hydroxydecanoyl-ACP to E-(2)-decenoyl-ACP and then its isomerization to Z-(3)-decenoyl-ACP. Can catalyze the dehydratase reaction for beta-hydroxyacyl-ACPs with saturated chain lengths up to 16:0, being most active on intermediate chain length.
  Evidence for the pathway: by sequence model
Member: 3-oxoacyl-[acyl-carrier-protein] synthase 2, gene fabF (R01144), UniProt P56902, EC 2.3.1.179
  a fatty acyl-[ACP] + malonyl-[ACP] + H(+) = a 3-oxoacyl-[ACP] + holo-[ACP] + CO2 [RHEA:22836]
  (9Z)-hexadecenoyl-[ACP] + malonyl-[ACP] + H(+) = 3-oxo-(11Z)-octadecenoyl-[ACP] + holo-[ACP] + CO2 [RHEA:55040]
  Function: Involved in the type II fatty acid elongation cycle. Catalyzes the elongation of a wide range of acyl-ACP by the addition of two carbons from malonyl-ACP to an acyl acceptor. Can efficiently catalyze the conversion of palmitoleoyl-ACP (cis-hexadec-9-enoyl-ACP) to cis-vaccenoyl-ACP (cis-octadec-11-enoyl-ACP), an essential step in the thermal regulation of fatty acid composition.
  Evidence for the pathway: by similarity
Member: Beta-ketoacyl-[acyl-carrier-protein] synthase III, gene fabH (R01223), UniProt Q92QT4, EC 2.3.1.180
  malonyl-[ACP] + acetyl-CoA + H(+) = 3-oxobutanoyl-[ACP] + CO2 + CoA [RHEA:12080]
  Location: Cytoplasm
  Function: Catalyzes the condensation reaction of fatty acid synthesis by the addition to an acyl acceptor of two carbons from malonyl-ACP. Catalyzes the first condensation reaction which initiates fatty acid synthesis and may therefore play a role in governing the total rate of fatty acid production. Possesses both acetoacetyl-ACP synthase and acetyl transacylase activities. Its substrate specificity determines the biosynthesis of branched-chain and/or straight-chain of fatty acids.
  Evidence for the pathway: by sequence model
Member: Enoyl-[acyl-carrier-protein] reductase [NADH] 1, gene fabI1 (R00898), UniProt P58380, EC 1.3.1.9
  a 2,3-saturated acyl-[ACP] + NAD(+) = a (2E)-enoyl-[ACP] + NADH + H(+) [RHEA:10240]
  Location: Cell inner membrane; Peripheral membrane protein
Member: Enoyl-[acyl-carrier-protein] reductase [NADH] 2, gene fabI2 (R00246), UniProt P58381, EC 1.3.1.9
  a 2,3-saturated acyl-[ACP] + NAD(+) = a (2E)-enoyl-[ACP] + NADH + H(+) [RHEA:10240]
  Location: Cell inner membrane; Peripheral membrane protein
